Epithelial Mesenchymal Transition leads to Fibroproliferative airway lesions
Key event relationship 1840, AOP-Wiki
Upstream event: Epithelial Mesenchymal Transition
Downstream event: Fibroproliferative airway lesions

Part of:
- α-diketone-induced bronchiolitis obliterans (AOP 280)

Description:
In the absence of normal regeneration of damaged airway epithelium, dysregulated repair by epithelial cells that underwent epithelial-mesenchymal transition or by differentiated mesenchymal fibroblasts takes place. Excessive proliferation of the fibrotic cells and the deposition of extracellular matrix results in fibroproliferative lesions seen the smaller airways of patients suffering from bronchiolitis obliterans.

Biological plausibility:
Damage to the airway epithelium is usually efficiently repaired by proliferation and subsequent differentiation of specific airway progenitor cells. However, upon severe or repeated damage induction these progenitor cells become locally depleted. Under these conditions, adjacent mesenchymal proliferation is observed as an alternative way to repair the local injury. This dysregulated repair is characterized by excessive proliferation causing fibroproliferative airway lesions.

Empirical evidence:
In damaged airways of a-diketone exposed laboratory animals excessive proliferation of myofibroblasts is observed together with substantial deposition of extracellular matrix (Morgan et al 2016, Flake et al. 2017). Also in rats exposed to sulfur mustard, other agents damaging the epithelial layer of the airways (and causing bronchiolitis obliterans), persistent altered epithelial morphology was observed with sub-epithelial proliferation and significant collagen deposition (McGraw et al. 2017).

Uncertainties and inconsistencies:
Important insight in the development of bronchiolitis obliterans after a-diketone exposure is obtained using rats. Typically biopsies of the lungs are analysed for the presence of structural alterations in the respiratory tract. These biopsies are snapshots taken during the development of OB-like lesions. It is difficult to extract insight in the factors crucial during the gradual development of the observed fibroproliferative lesions.

References:
Morgan, D. L., Jokinen, M. P., Johnson, C. L., Price, H. C., Gwinn, W. M., Bousquet, R. W., & Flake, G. P. (2016). Chemical Reactivity and Respiratory Toxicity of the alpha-Diketone Flavoring Agents: 2,3-Butanedione, 2,3-Pentanedione, and 2,3-Hexanedione. Toxicologic Pathology, 44(5), 763–783. https://doi.org/10.1177/0192623316638962
Flake, G. P., & Morgan, D. L. (2017). Pathology of diacetyl and 2,3-pentanedione airway lesions in a rat model of obliterative bronchiolitis. Toxicology, 388, 40–47. https://doi.org/10.1016/j.tox.2016.10.013
McGraw, M. D., Rioux, J. S., Garlick, R. B., Rancourt, R. C., White, C. W., & Veress, L. A. (2017). Impaired proliferation and differentiation of the conducting airway epithelium associated with bronchiolitis obliterans after sulfur mustard inhalation injury in rats. Toxicological Sciences, 157(2), 399–409. https://doi.org/10.1093/toxsci/kfx057